MNXR153137: Catechol 1,2-dioxygenase;

Reaction: Cis,cis-Muconate = catechol + O2
Not balanced or not checked.
Compounds:
- Cis,cis-Muconate (MNXM726950; biggM:ccmuac)
- catechol (MNXM731896; chebi:18135), C6H6O2, charge 0, SMILES OC1=CC=CC=C1O
- O2 (MNXM735438; chebi:15379), O2, charge 0, SMILES O=O
EC numbers: 1.13.11.1 (catechol 1,2-dioxygenase)

The same reaction in each source database:
- BiGG CATDOX (Catechol 1,2-dioxygenase;): 2 H+ + Cis,cis-Muconate = O2 O2 + Catechol
